A compound

Properties
Formula: C30H50
Exact mass: 410.3913
Mol weight: 410.72

Reactions
Squalene <=> this compound (R09712, EC 5.4.99.37)

Pathways
Sesquiterpenoid and triterpenoid biosynthesis (map00909)

Classification
Phytochemical compounds > Terpenoids > Triterpenoids (C30) > Dammarenes

Name of this compound: Dammara-20,24-diene
KEGG compound C19834
Also called: Dammara-18(28),21-diene

Cross-references
PubChem: 135626301
